UMPS (uridine monophosphate synthetase)
Signalling relations curated in SPIKE. Organism: Homo sapiens.

- Interacts with: CDC42EP3 (IP) [PMID 16169070]; DLST (IP) [PMID 16169070]; CASP4 (Y2H) [PMID 17145710]